Bucolome (JAN/INN)
KEGG drug D01661
Also called: Paramidin (TN)

## Properties
* Formula: C14H22N2O3
* Exact mass: 266.1630
* Mol weight: 266.34

## Efficacy
* Anti-inflammatory

## Class
* Anti-inflammatory
* DG01504  Nonsteroidal anti-inflammatory drug (NSAID)

## Classification
* Therapeutic category of drugs in Japan > 1  Agents affecting nervous system and sensory organs > 11  Agents affecting central nervous system > 114  Antipyretics and analgesics, anti-inflammatory agents > 1149  Others
* Drug groups > Anti-inflammatory > DG01504  Nonsteroidal anti-inflammatory drug (NSAID)
* Drug classes > Anti-inflammatory > DG01504  Nonsteroidal anti-inflammatory drug (NSAID)

## Comment
* Barbituric acid derivative
* Therapeutic category: 1149
* Product: D01661<JP>

## Cross-references
* CAS: 841-73-6
* PubChem: 7848724
* ChEBI: 31314
* LigandBox: D01661
* J-GLOBAL: J3.335I
